MNXR167030: Doxorubicin transport via diffusion (extracellular to periplasm)

Reaction: doxorubicin [side 1] = doxorubicin [side 2]
Mass and charge balanced. Transport between compartments.

The same reaction in each source database:
- BiGG DOXRBCNtex (Doxorubicin transport via diffusion (extracellular to periplasm)): Doxorubicin [periplasm] = Doxorubicin [extracellular]
- BiGG EX_doxrbcn_e (Doxorubicin exchange): Doxorubicin [model boundary] = Doxorubicin [extracellular]
- Rhea 35079: doxorubicin(in) = doxorubicin(out)
